Data on one enzyme class from the literature (BRENDA) (part 7 of 19)

Substrates and products (continued):
- ATP + H2O + xenobiotic/in -> ADP + phosphate + xenobiotic/out (YdaG and YdbA are two ABC multidrug half-transporters, ATPase activity is associated with the YdaG/YdbA heterodimer only and not with the individual subunits); Lactococcus lactis, Lactococcus lactis MG1363 [Lubelski 2004]
- ATP + H2O + xenobiotic/in -> ADP + phosphate + xenobiotic/out (a cluster of aromatic residues located at the interface between the nucleotide binding domain and the transmembrane domain in opposite halves of the molecule may contribute to this signal transmission upon ATP binding and hydrolysis, binding and/or hydrolysis of ATP induce conformational changes that are transmitted from the nucleotide binding domains to the transmembrane domains, overview); Homo sapiens [Becker 2009]
- ATP + H2O + xenobiotic/in -> ADP + phosphate + xenobiotic/out (functional importance of MRP1-Pro1150 at the interface of transmembrane helix 15 and cytoplasmic loop 7); Homo sapiens [Letourneau 2008]
- ATP + H2O + xenobiotic/in -> ADP + phosphate + xenobiotic/out (mechanism, model of the MRP1 ATPase hydrolytic cycle, nucleotide-binding and MRP1 interaction with the transported substrates induce two different allosteric effects during the ATPase cycle, MRP1 domain structure); Homo sapiens [Kern 2004]
- ATP + H2O + xenobiotic/in -> ADP + phosphate + xenobiotic/out (multidrug ABC transporter YvcC, the high ATP hydrolysis proceeds via a positive cooperativity mechanism, two drug binding sites coexist on YvcC); Bacillus subtilis [Steinfels 2004]
- ATP + H2O + xenobiotic/in -> ADP + phosphate + xenobiotic/out (structure-activity relationship, overview); Homo sapiens [Fong 2008]
- ATP + H2O + xenobiotic/in -> ADP + phosphate + xenobiotic/out (the enzyme forms stable, highly ordered ring-shaped structures, that are destroyed or whose formation is prevented upon addition of ATP in the presence of Mg2+ and the subsequent catalytic step responsible for such an effect, overview); Bacillus subtilis [Orelle 2008]
- ATP + H2O + xenobiotic/in -> ADP + phosphate + xenobiotic/out (the typical Cys193 in Walker A as well as Trp326 and Asp327 in the Walker B of N-terminal nucleotide binding domain of Cdr1p have acquired unique roles in ATP binding and hydrolysis. Asn328 is a gamma-phosphate sensor. ATP docking subsequent to Mg2+ coordination induces further conformational changes, structure analysis, overview); Candida albicans [Rai 2008]
- ATP + H2O + xenobiotic/in -> ADP + phosphate + xenobiotic/out (thermodynamic analysis of ATP hydrolysis in the presence and absence of transport substrates, mechanism); Cricetulus griseus [Al-Shawi 2003]
- ATP + H2O + xenobiotic/in -> ADP + phosphate + xenobiotic/out (wide substrate specificity of MDR proteins, MDR1 preferentially extrudes large hydrophobic, positively charged molecules, members of the MRP family extrudes both hydrophobic uncharged molecules and water-soluble anionic compounds); Homo sapiens [Bodo 2003]
- ATP + H2O + zidovudine[side 1] -> ADP + phosphate + zidovudine[side 2] (substrate for BCRP); Homo sapiens [Chen 2016]
- ATP + H2O + zolpidem/in -> ADP + phosphate + zolpidem/out; Mus musculus, Homo sapiens [Feng 2008]
- ATP + H2O -> ?; Homo sapiens [Collnot 2007]
- ATP + H2O -> ADP + phosphate; Helicoverpa armigera, Homo sapiens, Mus musculus, Saccharomyces cerevisiae, Cricetulus griseus [Aurade 2006, Kimura 2007, Tombline 2006b, Golin 2007, Grigoras 2008, Carrier 2007, Siarheyeva 2010]
- ATP + H2O -> ADP + phosphate (ATP binding to Cdr1p is not a prerequisite for drug binding and both drug as well as ATP binding, which induce specific conformational changes, can occur independently of each other); Candida albicans [Shukla 2006]
- bacitracin/in + ATP + H2O -> bacitracin/out + ADP + phosphate; Bacillus licheniformis [Podlesek 1995]
- chloramphenicol/in + ATP + H2O -> chloramphenicol/out + ADP + phosphate; Streptomyces rochei [Fernandez-Moreno 1998]
- clotrimazole/in + ATP + H2O -> clotrimazole/out + ADP + phosphate; Saccharomyces cerevisiae [Golin 2007]
- colchicine/in + ATP + H2O -> colchicine/out + ADP + phosphate; Homo sapiens [Bellamy 1996]
- CTP + H2O + rhodamine 6G/in -> CDP + phosphate + rhodamine 6G/out (low CTPase activity); Saccharomyces cerevisiae [Golin 2015]
- CTP + H2O -> CDP + phosphate; Candida albicans [Shukla 2006]
- cysteinyl leukotriene C4/in + ATP + H2O -> cysteinyl leukotriene C4/out + ADP + phosphate; Homo sapiens [Cole 1998]
- daunomycin/in + ATP + H2O -> daunomycin/out + ADP + phosphate; Lactococcus lactis [Van Veen 1996]
- daunorubicin/in + ATP + H2O -> daunorubicin/out + ADP + phosphate; Mus musculus, Homo sapiens [Paul 1996a, Paul 1996b]
- dexamethasone/in + ATP + H2O -> dexamethasone/out + ADP + phosphate; Homo sapiens [Kimura 2007]
- digoxin/in + ATP + H2O -> digoxin/out + ADP + phosphate; Homo sapiens [Kimura 2007]
- doxorubicin/in + ATP + H2O -> doxorubicin/out + ADP + phosphate; Homo sapiens, Streptomyces rochei, Streptomyces rochei F20 [Bellamy 1996, Fernandez-Moreno 1998]
- epsilon-ATP + H2O -> ? + phosphate; Cricetulus griseus [Siarheyeva 2010]
- erythromycin/in + ATP + H2O -> erythromycin/out + ADP + phosphate; Streptomyces rochei, Streptomyces rochei F20 [Fernandez-Moreno 1998]
- estradiol 17-beta-D-glucuronide/in + ATP + H2O -> estradiol 17-beta-D-glucuronide/out + ADP + phosphate; Homo sapiens, Rattus norvegicus [Cole 1998, Keppler 1997, Zeng 2000]
- ethidium bromide/in + ATP + H2O -> ethidium bromide/out + ADP + phosphate; Streptomyces rochei [Fernandez-Moreno 1998]
- etoposide/in + ATP + H2O -> etoposide/out + ADP + phosphate; Mus musculus, Homo sapiens [Rappa 1997, Paul 1996a, Paul 1996b]
- glycocholate/in + ATP + H2O -> glycocholate/out + ADP + phosphate; Homo sapiens [Zeng 2000]
- GSH/in + ATP + H2O -> GSH/out + ADP + phosphate; Rattus norvegicus [Keppler 1997]
- GTP + H2O + ciprofloxacin[side 1] -> GDP + phosphate + ciprofloxacin[side 2] (the enzyme has much higher GTPase activity as compared to its ATPase activity); Streptococcus pneumoniae [Orelle 2018]
- GTP + H2O + doxorubicin/in -> GDP + phosphate + doxorubicin/out (highest efficiency); Streptomyces peucetius [Li 2014]
- GTP + H2O + doxorubicin[side 1] -> GDP + phosphate + doxorubicin[side 2] (the enzyme has much higher GTPase activity as compared to its ATPase activity); Streptococcus pneumoniae [Orelle 2018]
- GTP + H2O + Hoechst33342[side 1] -> GDP + phosphate + Hoechst33342[side 2] (the enzyme has much higher GTPase activity as compared to its ATPase activity. Hoechst 33342 is 2'-(4-ethoxyphenyl)-5-(4-methyl-1-piperazinyl)-2,5'-bis-1H-benzimidazole); Streptococcus pneumoniae [Orelle 2018]
- GTP + H2O + norfloxacin[side 1] -> GDP + phosphate + norfloxacin[side 2] (the enzyme has much higher GTPase activity as compared to its ATPase activity); Streptococcus pneumoniae [Orelle 2018]
- GTP + H2O + rhodamine 6G/in -> GDP + phosphate + rhodamine 6G/out; Saccharomyces cerevisiae [Golin 2015]
- GTP + H2O -> GDP + phosphate; Candida albicans, Saccharomyces cerevisiae [Shukla 2006, Golin 2007]
- Hoechst 33342/in + ATP + H2O -> Hoechst 33342/out + ADP + H2O (i.e. 2-[2-(4-ethoxyphenyl)-6-benzimidazolyl]-6-(1-methyl-4-piperazinyl)benzimidazole); Cricetulus griseus [Shapiro 1997]
- leukotriene C4/in + ATP + H2O -> leukotriene C4/out + ADP + phosphate; Homo sapiens, Rattus norvegicus, Mus musculus [Keppler 1997, Bellamy 1996, Loe 1998, Zeng 2000, Paul 1996a, Mao 2000]
- leukotriene D4/in + ATP + H2O -> leukotriene D4/out + ADP + phosphate; Homo sapiens, Rattus norvegicus [Keppler 1997, Bellamy 1996]
- leukotriene E4/in + ATP + H2O -> leukotriene E4/out + ADP + phosphate; Homo sapiens [Bellamy 1996]
- methotrexate/in + ATP + H2O -> methotrexate/out + ADP + phosphate; Homo sapiens [Zeng 2000]
- MRP5 might play a role in some cases of unexplained resistance to thiopurines in acute lymphoblastic leukemia and/or antiretroviral nucleoside analogs in HIV-infected patients; products: (not stated); Homo sapiens [Wijnholds 2000]
- N-methyl-N-(9-phenyl-2,3,6,7-tetrahydro-1H,5H,12H-pyrido[3,2,1-ij]selenochromeno[2,3-f]quinolin-12-ylidene)methanaminium hexafluorophosphate/in + ATP + H2O -> N-methyl-N-(9-phenyl-2,3,6,7-tetrahydro-1H,5H,12H-pyrido[3,2,1-ij]thiochromeno[2,3-f]quinolin-12-ylidene)methanaminium hexafluorophosphate/out + ADP + phosphate; Mus musculus [Tombline 2008]
- nicardipine/in + ATP + H2O -> nicardipine/out + ADP + phosphate; Homo sapiens [Kimura 2007]
- novobiocin/in + ATP + H2O -> novobiocin/out + ADP + phosphate; Streptomyces rochei [Fernandez-Moreno 1998]
- oleandomycin/in + ATP + H2O -> oleandomycin/out + ADP + phosphate; Streptomyces rochei, Streptomyces rochei F20 [Fernandez-Moreno 1998]
- paclitaxel/in + ATP + H2O -> paclitaxel/out + ADP + phosphate; Homo sapiens [Kimura 2007]
- pentachlorophenol/in + ATP + H2O -> pentachlorophenol/out + ADP + phosphate; Streptomyces rochei [Fernandez-Moreno 1998]
- phenol/in + ATP + H2O -> phenol/out + ADP + phosphate; Streptomyces rochei [Fernandez-Moreno 1998]
- rhodamine 123/in + ATP + H2O -> rhodamine 123/out + ADP + phosphate; Cricetulus griseus, Homo sapiens [Shapiro 1997, Kimura 2007]
- rhodamine B/in + ATP + H2O -> rhodamine B/out + ADP + phosphate; Homo sapiens [Kimura 2007]
- S-(2,4-dinitrophenyl)glutathione/in + ATP + H2O -> S-(2,4-dinitrophenyl)glutathione/out + ADP + phosphate; Homo sapiens, Rattus norvegicus [Keppler 1997, Bellamy 1996]
- spiramycin/in + ATP + H2O -> spiramycin/out + ADP + phosphate; Streptomyces rochei, Streptomyces rochei F20 [Fernandez-Moreno 1998]
- streptomycin/in + ATP + H2O -> streptomycin/out + ADP + phosphate; Streptomyces rochei [Fernandez-Moreno 1998]
- streptothricin/in + ATP + H2O -> streptothricin/out + ADP + phosphate; Streptomyces rochei [Fernandez-Moreno 1998]
- taxol/in + ATP + H2O -> taxol/out + ADP + H2O (weak activity); Mus musculus [Paul 1996a]
- tetrachlorohydroquinone/in + ATP + H2O -> tetrachlorohydroquinone/out + ADP + phosphate; Streptomyces rochei [Fernandez-Moreno 1998]
- tetracyclin/in + ATP + H2O -> tetracyclin/out + ADP + phosphate; Streptomyces rochei, Streptomyces rochei F20 [Fernandez-Moreno 1998]
- tobramycin/in + ATP + H2O -> tobramycin/out + ADP + phosphate; Streptomyces rochei [Fernandez-Moreno 1998]
- UTP + H2O + rhodamine 6G/in -> UDP + phosphate + rhodamine 6G/out (low UTPase activity); Saccharomyces cerevisiae [Golin 2015]
- UTP + H2O -> UDP + phosphate; Candida albicans, Saccharomyces cerevisiae [Shukla 2006, Golin 2007]
- valinomycin/in + ATP + H2O -> valinomycin/out + ADP + phosphate; Homo sapiens [Kimura 2007]
- verapamil/in + ATP + H2O -> verapamil/out + ADP + phosphate; Homo sapiens [Kimura 2007]
- vinblastine/in + ATP + H2O -> vinblastine/out + ADP + phosphate; Homo sapiens [Kimura 2007]
- vinblastine/in + ATP + H2O -> vinblastine/out + ADP + phosphate (weak activity); Mus musculus [Paul 1996a]
- vincristine/in + ATP + H2O -> vincristine/out + ADP + phosphate; Mus musculus, Homo sapiens [Cole 1998, Bellamy 1996, Paul 1996a, Paul 1996b, Kimura 2007]
- vincristine/in + ATP + H2O -> vincristine/out + ADP + phosphate (product: cotransport with reduced glutathione); Homo sapiens [Loe 1998]
- vincristine/in + ATP + H2O -> vincristine/out + ADP + phosphate (requires cotransport of GSH); Homo sapiens [Cole 1998, Mao 2000]

Cofactors:
- although ADP, rather than ATP, is bound, the nucleotide-binding domains in Sav1866 exhibit the conformation of the ATP-bound state; Staphylococcus aureus [Dawson 2006]
- ADP; Staphylococcus aureus [Dawson 2006]
- ATP; Homo sapiens, Cricetulus griseus, Bacillus subtilis, Candida albicans, Rattus norvegicus, Canis lupus familiaris, Mus musculus, Macaca fascicularis, Oryctolagus cuniculus, Schistosoma mansoni, Staphylococcus aureus [Molnar 2009, Letourneau 2008, Eckford 2008, Orelle 2008, Crowley 2009, Rai 2008, Puri 2009, Fong 2008, Hopper-Borge 2009, Dong 2009, Wesolowska 2009, Arias 2009, Lagas 2009, Cui 2009, Yasunaga 2008, Nabekura 2008b, Jimenez-Alonso 2008, Gannon 2009, Karla 2009, Yang 2008, Messerli 2009, Conseil 2009, van de Wetering 2009, Kodan 2009, Russel 2008]
- ATP; further papers [Ali 2009, Dawson 2006]
- ATP (binding and/or hydrolysis of ATP induce conformational changes that are transmitted from the nucleotide binding domains to the transmembrane domains); Homo sapiens [Becker 2009]
- ATP (dependent on); Drosophila melanogaster, Homo sapiens [Szeri 2009, Grant 2008]

Metals and ions:
- Ca2+ (divalent cation required in the order of descending efficiency: Mg2+, Mn2+, Ca2+, Co2+); Candida albicans [Shukla 2006]
- Co2+ (divalent cation required in the order of descending efficiency: Mg2+, Mn2+, Ca2+, Co2+); Candida albicans [Shukla 2006]
- Mg2+; Homo sapiens, Cricetulus griseus, Bacillus subtilis, Candida albicans, Rattus norvegicus, Mus musculus, Schistosoma mansoni [Letourneau 2008, Eckford 2008, Orelle 2008, Crowley 2009, Puri 2009, Fong 2008, Dong 2009, Wesolowska 2009, Grant 2008, Arias 2009, Lagas 2009, Cui 2009, Gannon 2009, Yang 2008, Messerli 2009, Conseil 2009, van de Wetering 2009]
- Mg2+ (Mg2+-dependence of 8-aza-ATP binding to wild-type and mutant BmrA); Bacillus subtilis [Orelle 2003]
- Mg2+ (dependent on); Drosophila melanogaster [Szeri 2009]
- Mg2+ (divalent cation required in the order of descending efficiency: Mg2+, Mn2+, Ca2+, Co2+); Candida albicans [Shukla 2006]
- Mg2+ (required); Homo sapiens, Clonorchis sinensis [Kodan 2009, Dai 2017a]
- Mg2+ (required, both Mg2+ coordination and nucleotide binding contribute to the formation of the active site, entry of Mg2+ into the active site causes the first large conformational change that brings Trp326 and Cys193 in close proximity to each other, besides Trp326, typical Glu238 in the Q-loop also participates in coordination of Mg2+ by the N-terminal nucleotide binding domain); Candida albicans [Rai 2008]
- Mg2+ required; Homo sapiens, Macaca fascicularis [Yasunaga 2008]
- Mn2+ (divalent cation required in the order of descending efficiency: Mg2+, Mn2+, Ca2+, Co2+); Candida albicans [Shukla 2006]
- MnCl2 (1 mM, increases the activity by 10%, respectively); Helicoverpa armigera [Aurade 2010]
- NaCl (5 mM, increases the activity by 20%, respectively); Helicoverpa armigera [Aurade 2010]

Activators (+):
- drug-stimulated ATPase activity; Homo sapiens [Loo 2017]
- elevated levels of hepatic MRP4 are found after hepatotoxicant exposure, probably mediated via transcription factor NFE2-related factor 2. Human cells upregulate MRP4 after long-term exposure to nucleoside-based drugs; Homo sapiens [Russel 2008]
- ligands of sulfonylurea receptor SUR also interact with P-plycoprotein, due to structural similarity between drug binding domains in the two proteins; Cricetulus griseus [Bessadok 2011]
- no effect by glutathione; Oryctolagus cuniculus [Karla 2009]
- praziquantel, a drug used against schistosomiasis, transiently induces expression of SMDR2 in adult worms; Schistosoma mansoni [Messerli 2009]
- spironolactone induced Mdr2 expression; Rattus norvegicus [Arias 2009]
- 1,13-bis[4'-(4H-chromen-4-on-2-yl)phenyl]-N-(benzyl)-1,4,10,13-tetraoxa-7-azatridecane (stimulates ATPase activity by 2.7-fold); Homo sapiens [Chan 2012]
- 2,5-dimethoxy-4-iodoamphetamine; Homo sapiens [Meyer 2013]
- 3,4-methylenedioxy-alpha-ethylphenethylamine; Homo sapiens [Meyer 2013]
- 3,6-bis(dimethylamino)-9-(3-aminophenyl)-thioxanthylium hexafluorophosphate; Mus musculus [Tombline 2006b]
- 3,6-bis(dimethylamino)-9-(3-methoxyphenyl)-xanthylium hexafluorophosphate; Mus musculus [Tombline 2006b]
- 3,6-bis(dimethylamino)-9-(3-phenoxypropyl)-thioxanthylium hexafluorophosphate; Mus musculus [Tombline 2006b]
- 3,6-bis(dimethylamino)-9-(N,N-diethyl-5-thiophene-2-carboxamide)selenoxanthylium hexafluorophosphate; Mus musculus [Tombline 2006b]
- 3,6-bis(dimethylamino)-9-(N,N-diethyl-5-thiophene-2-carboxamide)thioxanthylium hexafluorophosphate; Mus musculus [Tombline 2006b]
- 3,6-bis(dimethylamino)-9-phenyl-selenoxanthylium bromide; Mus musculus [Tombline 2006b]
- 3,6-bis(dimethylamino)-9-phenyl-thioxanthylium bromide; Mus musculus [Tombline 2006b]
- 3-doxyl-17beta-hydroxy-5alpha-androstane (stimulation of ATPase-activity arising from co-expression of isoforms ABCG5 and ABCG8); Homo sapiens [Mueller 2006]
- 4-androstene-3,17-dione (stimulation of ATPase-activity arising from co-expression of isoforms ABCG5 and ABCG8); Homo sapiens [Mueller 2006]
- 5-androsten-3beta-ol-17-one (stimulation of ATPase-activity arising from co-expression of isoforms ABCG5 and ABCG8); Homo sapiens [Mueller 2006]
- actinomycin D (1 mM increases the ATPase activity of the enzyme more than 5times); Caenorhabditis elegans [Jin 2012]
- auraptene (stimulates the ATPase activity of MRP1. No inhibition of MRP1-mediated efflux by auraptene, but auraptene increases the accumulation of daunorubicin in KB-C2 cells); Homo sapiens [Nabekura 2008b]
- benzbromarone (MRP2-mediated transport of amphipathic lipophilic drugs); Homo sapiens [Lagas 2009]
- benzbromarone (slightly activates E217betaG activated ATPase activity of MRP3 at 0.01-0.03 mM, benzbromarone may be a potential transported substrate for MRP3, greatly stimulates E217betaG uptake by MRP3 at 0.001-0.02 mM, but inhibits this activity at 0.05 mM); Homo sapiens [Bodo 2003]
- Berberine (about 4fold stimulation of ATPase activity); Homo sapiens [Etheridge 2007]
- campesterol (enhances paclitaxel-stimulated ATPase activity of enzyme); Homo sapiens [Kimura 2007]
- carbamazepine; Homo sapiens, Rattus norvegicus [Tocchetti 2016]
- cholesterol (presence of cholesterol in liposomes increases the binding affinity of small drug substrates with molecular masses below 500 Da, does not affect that of drugs with molecular mass of between 800 and 900 Da, and suppresses that of valinomycin with a molecular mass greater than 1000. Cholesterol enhances paclitaxel-stimulated ATPase activity of enzyme); Homo sapiens [Kimura 2007]
- Colchicine (450 microM, 50% stimulation); Homo sapiens [Loo 2010]
- Colchicine (activates the transport of tetramethylrosamine, probably by a positive allosteric effect); Cricetulus griseus [Lu 2001]
- Colchicine (stimulates transport of rhodamine 123); Cricetulus griseus [Shapiro 1997]
- cypermethrin (0.1 mM, enhances ATPase activity by 40%); Helicoverpa armigera [Aurade 2010]
- cypermethrin (stimulation of ATPase activity); Helicoverpa armigera [Aurade 2006]
- daunorubicin (stimulates transport of Hoechst 33342); Cricetulus griseus [Shapiro 1997]
- Diazoxide (about 55% increase in ATPase activity, half-activation concentration is 0.6 mM); Cricetulus griseus [Bessadok 2011]
- diclofenac (MRP2-mediated transport of amphipathic lipophilic drugs, stimulates paclitaxel, docetaxel, and saquinavir transport); Homo sapiens [Lagas 2009]
- dipyridamole (1 mM increases the ATPase activity of the enzyme more than 5times); Caenorhabditis elegans [Jin 2012]
- doxorubicin (activates and induces the enzyme); Homo sapiens [Ali 2009]

Enzyme: EC 7.6.2.2: ABC-type xenobiotic transporter.

References:
[Cole 1998] Cole, S.P.C.; Deeley, R.G. Multidrug resistance mediated by the ATP-binding cassette transporter protein MRP (1998), Bioessays, 20, 931-940.
[Podlesek 1995] Podlesek, Z.; Comino, A.; Herzog-Velikonja, B.; Zgur-Bertok, D.; Komel, R.; Grabnar, M. Bacillus licheniformis bacitracin-resistance ABC transporter: relationship to mammalian multidrug resistance (1995), Mol. Microbiol., 16, 969-976.
[Keppler 1997] Keppler, D.; König, J.; Buchler, M. The canalicular multidrug resistance protein, cMRP/MRP2, a novel conjugate export pump expressed in the apical membrane of hepatocytes (1997), Adv. Enzyme Regul., 37, 321-333.
[Bellamy 1996] Bellamy, W.T. P-glycoproteins and multidrug resistance (1996), Annu. Rev. Pharmacol. Toxicol., 36, 161-183.
[Loe 1998] Loe, D.W.; Deeley, R.G.; Cole, S.P.C. Characterization of vincristine transport by the Mr 190000 multidrug resistance protein (MRP): evidence for cotransport with reduced glutathione (1998), Cancer Res., 58, 5130-5136.
[Shapiro 1997] Shapiro, A.B.; Ling, V. Positively cooperative sites for drug transport by P-glycoprotein with distinct specificities (1997), Eur. J. Biochem., 250, 130-137.
[Van Veen 1996] Van Veen, H.W.; Venema, K.; Bolhuis, H.; Oussenko, I.; Kok, J.; Poolman, B.; Driessen, A.J.M.; Konings, W.N. Multidrug resistance mediated by a bacterial homolog of the human multidrug transporter MDR1 (1996), Proc. Natl. Acad. Sci. USA, 93, 10668-10672.
[Zeng 2000] Zeng, H.; Liu, G.; Rea, P.A.; Kruh, G.D. Transport of amphipathic anions by human multidrug resistance protein 3 (2000), Cancer Res., 60, 4779-4784.
[Fernandez-Moreno 1998] Fernandez-Moreno, M.A.; Carbo, L.; Cuesta, T.; Vallin, C.; Malpartida, F. A silent ABC transporter isolated from Streptomyces rochei F20 induces multidrug resistance (1998), J. Bacteriol., 180, 4017-4023.
[Wijnholds 2000] Wijnholds, J.; Mol, C.A.A.M.; van Deemter, L.; de Haas, M.; Scheffer, G.L.; Baas, F.; Beijnen, J.H.; Scheper, R.J.; Hatse, S.; de Clercq, E.; Balzarini, J.; Borst, P. Multidrug-resistance protein 5 is a multispecific organic anion transporter able to transport nucleotide analogs (2000), Proc. Natl. Acad. Sci. USA, 97, 7476-7481.
[Rappa 1997] Rappa, G.; Lorico, A.; Flavell, R.A.; Sartorelli, A.C. Evidence that the multidrug resistance protein (MRP) functions as a Co-transporter of glutathione and natural product toxins (1997), Cancer Res., 57, 5232-5237.
[Paul 1996a] Paul, S.; Breuninger, L.M.; Tew, K.D.; Shen, H.; Kruh, G.D. ATP-dependent uptake of natural product cytotoxic drugs by membrane vesicles estabilshes MRP as a broad specificity transporter (1996), Proc. Natl. Acad. Sci. USA, 93, 6929-6934.
[Mao 2000] Mao, Q.; Deeley, R.G.; Vole, S.P.C. Functional reconstitution of substrate transport by purified multidrug resistance protein MRP1 (ABCC1) in phospholipid vesicles (2000), J. Biol. Chem., 275, 34166-34172.
[Paul 1996b] Paul, S.; Breuninger, L.M.; Kruh, G.D. ATP-dependent transport of lipophilic cytotoxic drugs by membrane vesicles prepared from MRP-overexpressing HL60/ADR cells (1996), Biochemistry, 35, 14003-14011.
[Kern 2004] Kern, A.; Szentpetery, Z.; Liliom, K.; Bakos, E.; Sarkadi, B.; Varadi, A. Nucleotides and transported substrates modulate different steps of the ATPase catalytic cycle of MRP1 multidrug transporter (2004), Biochem. J., 380, 549-560.
[Steinfels 2004] Steinfels, E.; Orelle, C.; Fantino, J.R.; Dalmas, O.; Rigaud, J.L.; Denizot, F.; Di Pietro, A.; Jault, J.M. Characterization of YvcC (BmrA), a multidrug ABC transporter constitutively expressed in Bacillus subtilis (2004), Biochemistry, 43, 7491-7502.
[Lu 2001] Lu, P.; Liu, R.; Sharom, F.J. Drug transport by reconstituted P-glycoprotein in proteoliposomes. Effect of substrates and modulators, and dependence on bilayer phase state (2001), Eur. J. Biochem., 268, 1687-1697.
[Orelle 2003] Orelle, C.; Dalmas, O.; Gros, P.; Di Pietro, A.; Jault, J.M. The conserved glutamate residue adjacent to the Walker-B motif is the catalytic base for ATP hydrolysis in the ATP-binding cassette transporter BmrA (2003), J. Biol. Chem., 278, 47002-47008.
[Al-Shawi 2003] Al-Shawi, M.K.; Polar, M.K.; Omote, H.; Figler, R.A. Transition state analysis of the coupling of drug transport to ATP hydrolysis by P-glycoprotein (2003), J. Biol. Chem., 278, 52629-52640.
[Lubelski 2004] Lubelski, J.; Mazurkiewicz, P.; van Merkerk, R.; Konings, W.N.; Driessen, A.J.M. ydaG and ydbA of Lactococcus lactis encode a heterodimeric ATP-binding cassette-type multidrug transporter (2004), J. Biol. Chem., 279, 34449-34455.
[Bodo 2003] Bodo, A.; Bakos, E.; Szeri, F.; Varadi, A.; Sarkadi, B. The role of multidrug transporters in drug availability, metabolism and toxicity (2003), Toxicol. Lett., 140-141, 133-143.
[Shukla 2006] Shukla, S.; Rai, V.; Banerjee, D.; Prasad, R. Characterization of Cdr1p, a major multidrug efflux protein of Candida albicans: purified protein is amenable to intrinsic fluorescence analysis (2006), Biochemistry, 45, 2425-2435.
[Aurade 2006] Aurade, R.; Jayalakshmi, S.K.; Sreeramulu, K. Stimulatory effect of insecticides on partially purified P-glycoprotein ATPase from the resistant pest Helicoverpa armigera (2006), Biochem. Cell Biol., 84, 1045-1050.
[Kimura 2007] Kimura, Y.; Kioka, N.; Kato, H.; Matsuo, M.; Ueda, K. Modulation of drug-stimulated ATPase activity of human MDR1/P-glycoprotein by cholesterol (2007), Biochem. J., 401, 597-605.
[Tombline 2006b] Tombline, G.; Donnelly, D.J.; Holt, J.J.; You, Y.; Ye, M.; Gannon, M.K.; Nygren, C.L.; Detty, M.R. Stimulation of P-glycoprotein ATPase by analogues of tetramethylrosamine: coupling of drug binding at the "R" site to the ATP hydrolysis transition state (2006), Biochemistry, 45, 8034-8047.
[Golin 2007] Golin, J.; Kon, Z.N.; Wu, C.; Martello, J.; Hanson, L.; Supernavage, S.; Ambudkar, S.V.; Sauna, Z.E. Complete Inhibition of the Pdr5p multidrug efflux pump ATPase activity by its transport substrate clotrimazole suggests that GTP as well as ATP may be used as an energy source (2007), Biochemistry, 46, 13109-13119.
[Tombline 2008] Tombline, G.; Holt, J.J.; Gannon, M.K.; Donnelly, D.J.; Wetzel, B.; Sawada, G.A.; Raub, T.J.; Detty, M.R. ATP occlusion by P-glycoprotein as a surrogate measure for drug coupling (2008), Biochemistry, 47, 3294-3307.
[Grigoras 2008] Grigoras, I.; Lazard, M.; Plateau, P.; Blanquet, S. Functional characterization of the Saccharomyces cerevisiae ABC-transporter Yor1p overexpressed in plasma membranes (2008), Biochim. Biophys. Acta, 1778, 68-78.
[Feng 2008] Feng, B.; Mills, J.B.; Davidson, R.E.; Mireles, R.J.; Janiszewski, J.S.; Troutman, M.D.; de Morais, S.M. In vitro P-glycoprotein assays to predict the in vivo interactions of P-glycoprotein with drugs in the central nervous system (2008), Drug Metab. Dispos., 36, 268-275.
[Mueller 2006] Mueller, M.; Klein, I.; Kopacsi, S.; Remaley, A.T.; Rajnavoelgyi, E.; Sarkadi, B.; Varadi, A. Co-expression of human ABCG5 and ABCG8 in insect cells generates an androstane stimulated membrane ATPase activity (2006), FEBS Lett., 580, 6139-6144.
[Carrier 2007] Carrier, I.; Urbatsch, I.L.; Senior, A.E.; Gros, P. Mutational analysis of conserved aromatic residues in the A-loop of the ABC transporter ABCB1A (mouse Mdr3) (2007), FEBS Lett., 581, 301-308.
[Collnot 2007] Collnot, E.M.; Baldes, C.; Wempe, M.F.; Kappl, R.; Huettermann, J.; Hyatt, J.A.; Edgar, K.J.; Schaefer, U.F.; Lehr, C.M. Mechanism of inhibition of P-glycoprotein mediated efflux by vitamin E TPGS: influence on ATPase activity and membrane fluidity (2007), Mol. Pharmacol., 4(3), 465-474.
[Etheridge 2007] Etheridge, A.S.; Black, S.R.; Patel, P.R.; So, J.; Mathews, J.M. An in vitro evaluation of cytochrome P450 inhibition and P-glycoprotein interaction with goldenseal, Ginkgo biloba, grape seed, milk thistle, and ginseng extracts and their constituents (2007), Planta Med., 73, 731-741.
[Molnar 2009] Molnar, J.; Kars, M.D.; Guenduez, U.; Engi, H.; Schumacher, U.; Van Damme, E.J.; Peumans, W.J.; Makovitzky, J.; Gyemant, N.; Molnar, P. Interaction of tomato lectin with ABC transporter in cancer cells: Glycosylation confers functional conformation of P-gp (2009), Acta Histochem., 111, 329-333.
[Letourneau 2008] Letourneau, I.J.; Nakajima, A.; Deeley, R.G.; Cole, S.P. Role of proline 1150 in functional interactions between the membrane spanning domains and nucleotide binding domains of the MRP1 (ABCC1) transporter (2008), Biochem. Pharmacol., 75, 1659-1669.
[Eckford 2008] Eckford, P.D.; Sharom, F.J. Interaction of the P-glycoprotein multidrug efflux pump with cholesterol: effects on ATPase activity, drug binding and transport (2008), Biochemistry, 47, 13686-13698.
[Orelle 2008] Orelle, C.; Gubellini, F.; Durand, A.; Marco, S.; Levy, D.; Gros, P.; Di Pietro, A.; Jault, J.M. Conformational change induced by ATP binding in the multidrug ATP-binding cassette transporter BmrA (2008), Biochemistry, 47, 2404-2412.
[Crowley 2009] Crowley, E.; OMara, M.L.; Reynolds, C.; Tieleman, D.P.; Storm, J.; Kerr, I.D.; Callaghan, R. Transmembrane helix 12 modulates progression of the ATP catalytic cycle in ABCB1 (2009), Biochemistry, 48, 6249-6254.
[Rai 2008] Rai, V.; Gaur, M.; Kumar, A.; Shukla, S.; Komath, S.S.; Prasad, R. A novel catalytic mechanism for ATP hydrolysis employed by the N-terminal nucleotide-binding domain of Cdr1p, a multidrug ABC transporter of Candida albicans (2008), Biochim. Biophys. Acta, 1778, 2143-2153.
[Puri 2009] Puri, N.; Gaur, M.; Sharma, M.; Shukla, S.; Ambudkar, S.V.; Prasad, R. The amino acid residues of transmembrane helix 5 of multidrug resistance protein CaCdr1p of Candida albicans are involved in substrate specificity and drug transport (2009), Biochim. Biophys. Acta, 1788, 1752-1761.
[Szeri 2009] Szeri, F.; Ilias, A.; Pomozi, V.; Robinow, S.; Bakos, E.; Varadi, A. The high turnover Drosophila multidrug resistance-associated protein shares the biochemical features of its human orthologues (2009), Biochim. Biophys. Acta, 1788, 402-409.
[Fong 2008] Fong, W.F.; Shen, X.L.; Globisch, C.; Wiese, M.; Chen, G.Y.; Zhu, G.Y.; Yu, Z.L.; Tse, A.K.; Hu, Y.J. Methoxylation of 3,4-aromatic side chains improves P-glycoprotein inhibitory and multidrug resistance reversal activities of 7,8-pyranocoumarin against cancer cells (2008), Bioorg. Med. Chem., 16, 3694-3703.
[Becker 2009] Becker, J.P.; Depret, G.; Van Bambeke, F.; Tulkens, P.M.; Prevost, M. Molecular models of human P-glycoprotein in two different catalytic states (2009), BMC Struct. Biol., 9, 3.
[Hopper-Borge 2009] Hopper-Borge, E.; Xu, X.; Shen, T.; Shi, Z.; Chen, Z.S.; Kruh, G.D. Human multidrug resistance protein 7 (ABCC10) is a resistance factor for nucleoside analogues and epothilone B (2009), Cancer Res., 69, 178-184.
[Dong 2009] Dong, X.; Mattingly, C.A.; Tseng, M.T.; Cho, M.J.; Liu, Y.; Adams, V.R.; Mumper, R.J. Doxorubicin and paclitaxel-loaded lipid-based nanoparticles overcome multidrug resistance by inhibiting P-glycoprotein and depleting ATP (2009), Cancer Res., 69, 3918-3926.
[Wesolowska 2009] Wesolowska, O.; Hendrich, A.B.; Laniapietrzak, B.; Wisniewski, J.; Molnar, J.; Ocsovszki, I.; Michalak, K. Perturbation of the lipid phase of a membrane is not involved in the modulation of MRP1 transport activity by flavonoids (2009), Cell. Mol. Biol. Lett., 14, 199-221.
[Grant 2008] Grant, C.E.; Gao, M.; DeGorter, M.K.; Cole, S.P.; Deeley, R.G. Structural determinants of substrate specificity differences between human multidrug resistance protein (MRP) 1 (ABCC1) and MRP3 (ABCC3) (2008), Drug Metab. Dispos., 36, 2571-2581.
[Arias 2009] Arias, A.; Villanueva, S.S.; Ruiz, M.L.; Luquita, M.G.; Veggi, L.M.; Pellegrino, J.M.; Vore, M.; Catania, V.A.; Mottino, A.D. Regulation of expression and activity of rat intestinal multidrug resistance-associated protein 2 by cholestatic estrogens (2009), Drug Metab. Dispos., 37, 1277-1285.
[Lagas 2009] Lagas, J.S.; van der Kruijssen, C.M.; van de Wetering, K.; Beijnen, J.H.; Schinkel, A.H. Transport of diclofenac by breast cancer resistance protein (ABCG2) and stimulation of multidrug resistance protein 2 (ABCC2)-mediated drug transport by diclofenac and benzbromarone (2009), Drug Metab. Dispos., 37, 129-136.
[Cui 2009] Cui, Y.J.; Cheng, X.; Weaver, Y.M.; Klaassen, C.D. Tissue distribution, gender-divergent expression, ontogeny, and chemical induction of multidrug resistance transporter genes (Mdr1a, Mdr1b, Mdr2) in mice (2009), Drug Metab. Dispos., 37, 203-210.
[Yasunaga 2008] Yasunaga, M.; Takemura, M.; Fujita, K.; Yabuuchi, H.; Wada, M.; Eur. J. Pharm. Sci. 35, 326-334 (2008) Molecular cloning and functional characterization of cynomolgus monkey multidrug resistance-associated protein 2 (MRP2)
[Nabekura 2008b] Nabekura, T.; Yamaki, T.; Kitagawa, S. Effects of chemopreventive citrus phytochemicals on human P-glycoprotein and multidrug resistance protein 1 (2008), Eur. J. Pharmacol., 600, 45-49.
[Jimenez-Alonso 2008] Jimenez-Alonso, S.; Perez-Lomas, A.L.; Estevez-Braun, A.; Munoz Martinez, F.; Chavez Orellana, H.; Ravelo, A.G.; Gamarro, F.; Castanys, S.; Lopez, M. Bis-pyranobenzoquinones as a new family of reversal agents of the multidrug resistance phenotype mediated by P-glycoprotein in mammalian cells and the protozoan parasite Leishmania (2008), J. Med. Chem., 51, 7132-7143.
[Gannon 2009] Gannon, M.K.; Holt, J.J.; Bennett, S.M.; Wetzel, B.R.; Loo, T.W.; Bartlett, M.C.; Clarke, D.M.; Sawada, G.A.; Higgins, J.W.; Tombline, G.; Raub, T.J.; Detty, M.R. Rhodamine inhibitors of P-glycoprotein: an amide/thioamide switch for ATPase activity (2009), J. Med. Chem., 52, 3328-3341.
[Karla 2009] Karla, P.K.; Quinn, T.L.; Herndon, B.L.; Thomas, P.; Pal, D.; Mitra, A. Expression of multidrug resistance associated protein 5 (MRP5) on cornea and its role in drug efflux (2009), J. Ocul. Pharmacol. Ther., 25, 121-132.
[Yang 2008] Yang, Z.; Wu, D.; Bui, T.; Ho, R.J. A novel human multidrug resistance gene MDR1 variant G571A (G191R) modulates cancer drug resistance and efflux transport (2008), J. Pharmacol. Exp. Ther., 327, 474-481.
[Messerli 2009] Messerli, S.M.; Kasinathan, R.S.; Morgan, W.; Spranger, S.; Greenberg, R.M. Schistosoma mansoni P-glycoprotein levels increase in response to praziquantel exposure and correlate with reduced praziquantel susceptibility (2009), Mol. Biochem. Parasitol., 167, 54-59.
[Conseil 2009] Conseil, G.; Rothnie, A.J.; Deeley, R.G.; Cole, S.P. Multiple roles of charged amino acids in cytoplasmic loop 7 for expression and function of the multidrug and organic anion transporter MRP1 (ABCC1) (2009), Mol. Pharmacol., 75, 397-406.
[van de Wetering 2009] van de Wetering, K.; Burkon, A.; Feddema, W.; Bot, A.; de Jonge, H.; Somoza, V.; Borst, P. Intestinal breast cancer resistance protein (BCRP)/Bcrp1 and multidrug resistance protein 3 (MRP3)/Mrp3 are involved in the pharmacokinetics of resveratrol (2009), Mol. Pharmacol., 75, 876-885.
[Kodan 2009] Kodan, A.; Shibata, H.; Matsumoto, T.; Terakado, K.; Sakiyama, K.; Matsuo, M.; Ueda, K.; Kato, H. Improved expression and purification of human multidrug resistance protein MDR1 from baculovirus-infected insect cells (2009), Protein Expr. Purif., 66, 7-14.
[Russel 2008] Russel, F.G.; Koenderink, J.B.; Masereeuw, R. Multidrug resistance protein 4 (MRP4/ABCC4): a versatile efflux transporter for drugs and signalling molecules (2008), Trends Pharmacol. Sci., 29, 200-207.
[Ali 2009] Ali, M.M.; Agha, F.G.; El-Sammad, N.M.; Hassan, S.K. Modulation of anticancer drug-induced P-glycoprotein expression by naringin (2009), Z. Naturforsch. C, 64, 109-116.
[Aurade 2010] Aurade, R.M.; Jayalakshmi, S.K.; Sreeramulu, K. P-glycoprotein ATPase from the resistant pest, Helicoverpa armigera: purification, characterization and effect of various insecticides on its transport function (2010), Biochim. Biophys. Acta, 1798, 1135-1143.
[Loo 2010] Loo, T.W.; Bartlett, M.C.; Clarke, D.M. Human P-glycoprotein is active when the two halves are clamped together in the closed conformation (2010), Biochem. Biophys. Res. Commun., 395, 436-440.
[Siarheyeva 2010] Siarheyeva, A.; Liu, R.; Sharom, F.J. Characterization of an asymmetric occluded state of P-glycoprotein with two bound nucleotides: implications for catalysis (2010), J. Biol. Chem., 285, 7575-7586.
[Bessadok 2011] Bessadok, A.; Garcia, E.; Jacquet, H.; Martin, S.; Garrigues, A.; Loiseau, N.; Andre, F.; Orlowski, S.; Vivaudou, M. Recognition of sulfonylurea receptor (ABCC8/9) ligands by the multidrug resistance transporter P-glycoprotein (ABCB1): functional similarities based on common structural features between two multispecific ABC proteins (2011), J. Biol. Chem., 286, 3552-3569.
[Golin 2015] Golin, J.; Ambudkar, S.V. The multidrug transporter Pdr5 on the 25th anniversary of its discovery: an important model for the study of asymmetric ABC transporters (2015), Biochem. J., 467, 353-363.
[Li 2014] Li, W.; Sharma, M.; Kaur, P. The DrrAB efflux system of Streptomyces peucetius is a multidrug transporter of broad substrate specificity (2014), J. Biol. Chem., 289, 12633-12646.
[Chan 2012] Chan, K.F.; Wong, I.L.; Kan, J.W.; Yan, C.S.; Chow, L.M.; Chan, T.H. Amine linked flavonoid dimers as modulators for P-glycoprotein-based multidrug resistance: structure-activity relationship and mechanism of modulation (2012), J. Med. Chem., 55, 1999-2014.
[Jin 2012] Jin, M.S.; Oldham, M.L.; Zhang, Q.; Chen, J. Crystal structure of the multidrug transporter P-glycoprotein from Caenorhabditis elegans (2012), Nature, 490, 566-569.
[Meyer 2013] Meyer, M.R.; Orschiedt, T.; Maurer, H.H. Michaelis-Menten kinetic analysis of drugs of abuse to estimate their affinity to human P-glycoprotein (2013), Toxicol. Lett., 217, 137-142.
[Chen 2016] Chen, Z.; Shi, T.; Zhang, L.; Zhu, P.; Deng, M.; Huang, C.; Hu, T.; Jiang, L.; Li, J. Mammalian drug efflux transporters of the ATP binding cassette (ABC) family in multidrug resistance A review of the past decade (2016), Cancer Lett., 370, 153-164 .
[Dai 2017a] Dai, F.; Yoo, W.G.; Lee, J.Y.; Lu, Y.; Pak, J.H.; Sohn, W.M.; Hong, S.J. Multidrug resistance-associated protein 4 is a bile transporter of Clonorchis sinensis simulated by in silico docking (2017), Parasit. Vectors, 10, 578 .
[Orelle 2018] Orelle, C.; Durmort, C.; Mathieu, K.; Duchene, B.; Aros, S.; Fenaille, F.; Andre, F.; Junot, C.; Vernet, T.; Jault, J.M. A multidrug ABC transporter with a taste for GTP (2018), Sci. Rep., 8, 2309 .
[Tocchetti 2016] Tocchetti, G.N.; Rigalli, J.P.; Arana, M.R.; Villanueva, S.S.M.; Mottino, A.D. Modulation of expression and activity of intestinal multidrug resistance-associated protein 2 by xenobiotics (2016), Toxicol. Appl. Pharmacol., 303, 45-57 .
[Dawson 2006] Dawson, R.J.; Locher, K.P. Structure of a bacterial multidrug ABC transporter (2006), Nature, 443, 180-185 .
[Loo 2017] Loo, T.W.; Clarke, D.M. Thiol-reactive drug substrates of human P-glycoprotein label the same sites to activate ATPase activity in membranes or dodecyl maltoside detergent micelles (2017), Biochem. Biophys. Res. Commun., 488, 573-577 .